Automatic matches of the figure's words to Homo sapiens gene names (unchecked): CIT, GLA, NAGLU, NDP

Caption: The proposed metabolic routes associated with lipid and β-carotene biosynthetic pathways in ΔcarRP WJ11 in comparison with the WJ11 strain. The abbreviations of all metabolite names are in Supplementary Table S8. The abbreviations of all gene IDs are in Supplementary Table S3. A red metabolite name represents a reporter metabolite. Red EC numbers are associated with upregulated genes. The red arrows indicate upregulation routes associated with amino acid metabolism. The green arrows indicate downregulation routes associated with carotenoid and fatty acid biosynthesis. Green EC numbers are associated with downregulated genes
Paper: Dissecting Holistic Metabolic Acclimatization of Mucor circinelloides WJ11 Defective in Carotenoid Biosynthesis. Fanyue Li, et al. Biology (Basel). 2024 Apr;13(4). PMC11048425, F5
Pathway figure: Proposed metabolic routes associated with lipid and Beta-carotene biosynthetic pathways in ΔcarRP WJ11 in comparison with the WJ11 strain
